Drug group: Fosinopril
KEGG drug group DG00341

[Class]
- Cardiovascular agent
- DG01925  Renin-angiotensin system inhibitor
- DG01501  Angiotensin-converting enzyme inhibitor
- DG03231  Antihypertensive
- DG01501  Angiotensin-converting enzyme inhibitor

[Members]
- D07992  Fosinopril (INN)
- D00622  Fosinopril sodium (USP)  <US>

[Comment]
- ATC code: C09AA09
